Relations of Homo sapiens SCLY in KEGG, through Pathway Commons
The pairs below are inferred automatically from reactions and complexes. Any citations are for those, not for the pair itself.

SCLY catalyses a step that follows the step catalysed by CH25H; CHDH [PMID 23906661]; FADS2; NFS1; RETSAT; SCD5; SRD5A3.
SCLY catalyses a step that precedes the step catalysed by AARS2; CH25H; CHDH [PMID 23906661]; DLD; FADS2; GLDC; RETSAT; SCD5; SRD5A3.